MNXR151482: 2-aminomuconate aminohydrolase (2-hydroxymuconate-forming)

Reaction: H(+) (MNXM1) + NH4(+) (MNXM729302) + (2E,4Z)-2-hydroxyhexa-2,4-dienedioate (MNXM730246) = (2E,4Z)-2-aminomuconic acid (MNXM726804) + H2O (WATER)
Mass and charge balanced.
Compounds:
- H(+) (MNXM1; mnx:PROTON), H, charge 1, SMILES [H+]
- NH4(+) (MNXM729302; chebi:28938), H4N, charge 1, SMILES [H][N+]([H])([H])[H]
- (2E,4Z)-2-hydroxyhexa-2,4-dienedioate (MNXM730246; chebi:64016), C6H4O5, charge -2, SMILES O=C([O-])/C=C\C=C(\O)C(=O)[O-]
- (2E,4Z)-2-aminomuconic acid (MNXM726804; chebi:189698), C6H7NO4, charge 0, SMILES N/C(=C/C=C\C(=O)O)C(=O)O
- H2O (WATER; mnx:WATER), H2O, charge 0, SMILES [H]O[H]
EC numbers: 3.5.99.11 (2-aminomuconate deaminase (2-hydroxymuconate-forming))

The same reaction in each source database:
- KEGG R11532 (2-aminomuconate aminohydrolase (2-hydroxymuconate-forming)): 2-Aminomuconate + H2O <=> 2-Hydroxymuconate + Ammonia
